Coenzyme A biosynthesis in Escherichia coli O6:H1 (strain CFT073 / ATCC 700928 / UPEC)

Class: Cofactor biosynthesis

Sub-pathway: CoA from (R)-pantothenate
Step 1 of 5: Pantothenate kinase, gene coaA (c4933), UniProt P0A6I4, EC 2.7.1.33
  (R)-pantothenate + ATP = (R)-4'-phosphopantothenate + ADP + H(+) [RHEA:16373]
  Location: Cytoplasm
Step 2 of 5: Coenzyme A biosynthesis bifunctional protein CoaBC, gene coaBC (c4463), UniProt P0ABQ1, EC 4.1.1.36, 6.3.2.5
  N-[(R)-4-phosphopantothenoyl]-L-cysteine + H(+) = (R)-4'-phosphopantetheine + CO2 [RHEA:16793]
  (R)-4'-phosphopantothenate + L-cysteine + CTP = N-[(R)-4-phosphopantothenoyl]-L-cysteine + CMP + diphosphate + H(+) [RHEA:19397]
  Cofactors: Mg(2+), FMN
  Evidence for the pathway: by sequence model
Step 3 of 5: Coenzyme A biosynthesis bifunctional protein CoaBC, gene coaBC (c4463), UniProt P0ABQ1, EC 4.1.1.36, 6.3.2.5
  N-[(R)-4-phosphopantothenoyl]-L-cysteine + H(+) = (R)-4'-phosphopantetheine + CO2 [RHEA:16793]
  (R)-4'-phosphopantothenate + L-cysteine + CTP = N-[(R)-4-phosphopantothenoyl]-L-cysteine + CMP + diphosphate + H(+) [RHEA:19397]
  Cofactors: Mg(2+), FMN
  Evidence for the pathway: by sequence model
Step 4 of 5: Phosphopantetheine adenylyltransferase, gene coaD (c4458), UniProt Q8FC88, EC 2.7.7.3
  (R)-4'-phosphopantetheine + ATP + H(+) = 3'-dephospho-CoA + diphosphate [RHEA:19801]
  Cofactors: Mg(2+)
  Location: Cytoplasm
  Function: Reversibly transfers an adenylyl group from ATP to 4'-phosphopantetheine, yielding dephospho-CoA (dPCoA) and pyrophosphate.
  Evidence for the pathway: by sequence model
Step 5 of 5: Dephospho-CoA kinase, gene coaE (c0123), UniProt Q8FL55, EC 2.7.1.24
  3'-dephospho-CoA + ATP = ADP + CoA + H(+) [RHEA:18245]
  Location: Cytoplasm
  Evidence for the pathway: by sequence model
